ENTREP1 (Homo sapiens): relations recorded in Comparative Toxicogenomics Database
Gene-to-gene relations here were derived automatically, often by joining two papers through a shared chemical. They need not mean that one gene acts on the other.

ENTREP1 has its expression controlled by NOG [PMID 27188386].
ENTREP1 is affected by 17beta-hydroxy-5alpha-androstan-3-one [PMID 29581250]; Delta(9)-tetrahydrocannabinol [PMID 29691375]; Enterolactone [PMID 19167446]; N(alpha)-methyl-L-tryptophan [PMID 31054353]; N-Nitrosopyrrolidine [PMID 32234424]; benzo[a]pyrene [PMID 27901495, 35870112]; benzo[e]pyrene [PMID 30157460]; bis(2-ethylhexyl) phthalate [PMID 31163220]; butanal [PMID 26079696]; calcitriol [PMID 21592394]; coumestrol [PMID 19167446]; cyclosporin A [PMID 20106945]; dioxygen [PMID 24236059, 26516004]; dorsomorphin [PMID 27188386]; doxorubicin [PMID 29803840]; methapyrilene [PMID 30157460]; nickel atom [PMID 24768652, 25583101]; paracetamol [PMID 26690555, 29067470]; phenylmercury acetate [PMID 26272509, 27188386]; propanal [PMID 26079696]; rotenone [PMID 29955902]; silicon dioxide [PMID 25351596, 25895662]; sodium arsenite [PMID 34032870]; sulforaphane [PMID 31838189]; sunitinib [PMID 31533062].
ENTREP1 is affected by temozolomide [PMID 31758290]; testosterone [PMID 21592394]; trichostatin A [PMID 24935251]; triclosan [PMID 30510588]; urethane [PMID 28818685]; valproic acid [PMID 25979313, 28001369].